Curated chemical-gene interactions, Comparative Toxicogenomics Database
Organism: Homo sapiens

Effects on cell and tissue processes:
- the compound results in increased vasoconstriction, in Placenta, Cardiovascular System (PMID 8238110)

Compound: Thromboxanes (MeSH D013931)
